Mir151 (MGI:MGI:2676836)
Organism: Mus musculus
Type: Gene Ontology causal activity model

Annotated activities:
- Mir151 acts causally upstream of or within sensory perception of sound [expression pattern: PMID 23646144]
- Mir151 acts causally upstream of or within long-term synaptic potentiation [expression pattern: PMID 25858512]
- Mir151 acts causally upstream of or within cellular response to amino acid stimulus (occurs in liver) [direct assay: PMID 20548288]